Pathway: peptidoglycan recycling
Organism: Bacillus thuringiensis (strain Al Hakam)

Class: Cell wall biogenesis

Member: Anhydro-N-acetylmuramic acid kinase, gene anmK (BALH_2195), UniProt A0RE53, EC 2.7.1.170
  1,6-anhydro-N-acetyl-beta-muramate + ATP + H2O = N-acetyl-D-muramate 6-phosphate + ADP + H(+) [RHEA:24952]
  Evidence for the pathway: by sequence model
